Transport [c, v] in Saccharomyces cerevisiae S288C
Subsystem of yeast-GEM, a genome-scale metabolic model of Saccharomyces cerevisiae S288C, version 9.1.1. It holds 57 reactions and 23 genes.

- ATP [cytoplasm] + glutathione [cytoplasm] + H2O [cytoplasm] => ADP [cytoplasm] + glutathione [vacuole] + H+ [cytoplasm] + phosphate [cytoplasm]. reduced glutathione via ABC system, encoded by YCF1 [YDR135C]. PMID 9729482.
- glutathione [cytoplasm] <=> glutathione [vacuole]. glutathione transport, encoded by YCF1 [YDR135C] or BPT1 [YLL015W]. PMID 10790694.
- ATP [cytoplasm] + H2O [cytoplasm] + taurocholate [cytoplasm] => ADP [cytoplasm] + H+ [cytoplasm] + phosphate [cytoplasm] + taurocholate [vacuole]. taurcholate via ABC system, encoded by YBT1 [YLL048C]. PMID 9182565.
- glycogen [cytoplasm] => glycogen [vacuole]. glycogen vacuolar 'transport' via autophagy, no gene assigned. PMID 11486014.
- H+ [vacuole] + L-aspartate [vacuole] => H+ [cytoplasm] + L-aspartate [cytoplasm]. L-aspartate transport, encoded by AVT6 [YER119C]. PMID 11274162.
- H+ [vacuole] + L-cystine [vacuole] => H+ [cytoplasm] + L-cystine [cytoplasm]. L-cystine transport, encoded by ERS1 [YCR075C]. PMID 11689434.
- H+ [vacuole] + L-glutamate [vacuole] => H+ [cytoplasm] + L-glutamate [cytoplasm]. L-glutamate transport, encoded by AVT6 [YER119C]. PMID 11274162.
- H+ [vacuole] + putrescine [cytoplasm] <=> H+ [cytoplasm] + putrescine [vacuole]. putrescine transport, encoded by TPO1 [YLL028W] or TPO4 [YOR273C]. PMID 11171066.
- H+ [vacuole] + spermidine [cytoplasm] <=> H+ [cytoplasm] + spermidine [vacuole]. spermidine transport, encoded by TPO1 [YLL028W] or TPO4 [YOR273C]. PMID 11171066.
- H+ [vacuole] + spermine [cytoplasm] <=> H+ [cytoplasm] + spermine [vacuole]. spermine transport, encoded by TPO2 [YGR138C] or TPO1 [YLL028W] or TPO4 [YOR273C] or TPO3 [YPR156C]. PMID 11171066.
- D-glucose [cytoplasm] <=> D-glucose [vacuole]. glucose transport, vacuolar, encoded by VVS1 [YBR241C].
- H+ [cytoplasm] <=> H+ [vacuole]. H+ diffusion, no gene assigned.
- phosphate [cytoplasm] <=> phosphate [vacuole]. phosphate transport, encoded by PHO91 [YNR013C].
- trehalose [cytoplasm] <=> trehalose [vacuole]. trehalose vacuolar transport, no gene assigned.
- H2O [cytoplasm] <=> H2O [vacuole]. water diffusion, no gene assigned.
- sodium [vacuole] + potassium [vacuole] + chloride [vacuole] <=> potassium [cytoplasm] + sodium [cytoplasm] + chloride [cytoplasm]. Vacuolar cation-chloride cotransporter 1 (Vacuolar homolog of CCC family protein 1) (EC 3.6.3.7), encoded by VHC1 [YBR235W]. added after new annotation (PR #142)
- D-fructose [cytoplasm] <=> D-fructose [vacuole]. Probable metabolite transport protein YBR241C, encoded by VVS1 [YBR241C]. added after new annotation (PR #142)
- D-galactose [cytoplasm] <=> D-galactose [vacuole]. Probable metabolite transport protein YBR241C, encoded by VVS1 [YBR241C]. added after new annotation (PR #142)
- H2O [vacuole] + Ca(2+) [cytoplasm] + ATP [vacuole] => H+ [vacuole] + phosphate [vacuole] + Ca(2+) [vacuole] + ADP [vacuole]. Calcium-transporting ATPase 2 (EC 3.6.3.8) (Vacuolar Ca(2+)-ATPase), encoded by PMC1 [YGL006W]. added after new annotation (PR #142)
- H+ [cytoplasm] + Ala-Glu [cytoplasm] <=> H+ [vacuole] + Ala-Glu [vacuole]. L-alanyl-L-glutamate transport in via proton symport, no gene assigned. added after the Biolog update (PR #149); rhea:35131;Ala-Glu_N Source
- H+ [cytoplasm] + Ala-Thr [cytoplasm] <=> H+ [vacuole] + Ala-Thr [vacuole]. Ala-Thr transport via proton symport, no gene assigned. added after the Biolog update (PR #149); Ala-Thr_N Source
- H+ [cytoplasm] + Gly-Met [cytoplasm] <=> H+ [vacuole] + Gly-Met [vacuole]. Gly-Met transport via proton symport, no gene assigned. added after the Biolog update (PR #149); seed:rxn12552;Gly-Met_N Source
- H+ [cytoplasm] + Gly-Gln [cytoplasm] <=> H+ [vacuole] + Gly-Gln [vacuole]. Gly-Gln transport via proton symport, no gene assigned. added after the Biolog update (PR #149); seed:rxn12555;Gly-Gln_N Source
- H+ [cytoplasm] + Ala-Gln [cytoplasm] <=> H+ [vacuole] + Ala-Gln [vacuole]. Ala-Gln transport via proton symport, no gene assigned. added after the Biolog update (PR #149); seed:rxn12568;Ala-Gln_N Source
- H+ [cytoplasm] + Ala-His [cytoplasm] <=> H+ [vacuole] + Ala-His [vacuole]. Ala-His transport via proton symport, no gene assigned. added after the Biolog update (PR #149); seed:rxn12594;Ala-His_N Source
- H+ [cytoplasm] + Ala-Asp [cytoplasm] <=> H+ [vacuole] + Ala-Asp [vacuole]. ala-L-asp-L transport via proton symport, no gene assigned. added after the Biolog update (PR #149); seed:rxn12628;Ala-Asp_N Source
- H+ [cytoplasm] + Gly-Glu [cytoplasm] <=> H+ [vacuole] + Gly-Glu [vacuole]. Gly-Glu transport via proton symport (cytosol to vacuole), no gene assigned. added after the Biolog update (PR #149); Gly-Glu_N Source
- L-methionine [cytoplasm] <=> L-methionine [vacuole]. L-methionine transport, vacuoluar, no gene assigned. added after the Biolog update (PR #149); L-methionine_N Source
- L-threonine [cytoplasm] <=> L-threonine [vacuole]. L-threonine transport, vacuoluar, no gene assigned. added after the Biolog update (PR #149); L-threonine_N Source
- H+ [cytoplasm] + Met-Ala [cytoplasm] <=> H+ [vacuole] + Met-Ala [vacuole]. Met-Ala transport via proton symport (cytosol to vacuole), no gene assigned. added after the Biolog update (PR #149); Met-Ala_N Source
- H+ [cytoplasm] + Ala-Leu [cytoplasm] <=> H+ [vacuole] + Ala-Leu [vacuole]. Ala-Leu transport via proton symport (cytosol to vacuole), no gene assigned. added after the Biolog update (PR #149); Ala-Leu_N Source
- H+ [cytoplasm] + Ala-Gly [cytoplasm] <=> H+ [vacuole] + Ala-Gly [vacuole]. L-alanylglycine transport via proton antiport, no gene assigned. added after the Biolog update (PR #149); seed:rxn12625;Ala-Gly_N Source
- H+ [cytoplasm] + Gly-Asn [cytoplasm] <=> H+ [vacuole] + Gly-Asn [vacuole]. Gly-Asn transport via proton symport, no gene assigned. added after the Biolog update (PR #149); Gly-Asn_N Source
- H+ [cytoplasm] + L-alanine [cytoplasm] <=> H+ [vacuole] + L-alanine [vacuole]. L-alanine transport in via proton symport, no gene assigned. added after the Biolog update (PR #149); rhea:29443;L-alanine_N Source
- H+ [cytoplasm] + L-glycine [cytoplasm] <=> H+ [vacuole] + L-glycine [vacuole]. Glycine transport (vacuole), no gene assigned. added after the Biolog update (PR #149); rhea:28899;L-glycine_N Source
- ATP [cytoplasm] + ADP [vacuole] <=> ADP [cytoplasm] + ATP [vacuole]. ATP transport (EC 2.7.4.6), no gene assigned. added after Gapfilling (PR #185); rhea:34999; unknown transporter
- D-mannose 6-phosphate [cytoplasm] <=> D-mannose 6-phosphate [vacuole]. D-mannose 6-phosphate transport, no gene assigned. added after Gapfilling (PR #185); seed:rxn08880; unknown transporter
- H+ [vacuole] + polyphosphate [vacuole] <=> H+ [cytoplasm] + polyphosphate [cytoplasm]. polyphosphate transport, v-c, no gene assigned. Volatile esters and polyphosphate curation (PR #337)
- H+ [vacuole] + L-arginine [cytoplasm] => H+ [cytoplasm] + L-arginine [vacuole]. L-arganine transport, encoded by YPQ1 [YOL092W] or VBA2 [YBR293W]. PMID 15572352.
- L-arginine [vacuole] <=> L-arginine [cytoplasm]. Probable vacuolar amino acid transporter YPQ3 (PQ-loop repeat-containing protein 3) (Protein RTC2) (Restriction of telomere capping protein 2), encoded by RTC2 [YBR147W] or YPQ2 [YDR352W]. added after new annotation (PR #142)
- H+ [vacuole] + L-asparagine [cytoplasm] => H+ [cytoplasm] + L-asparagine [vacuole]. L-asparagine transport, encoded by AVT1 [YJR001W]. PMID 11274162.
- H+ [vacuole] + L-asparagine [vacuole] => H+ [cytoplasm] + L-asparagine [cytoplasm]. L-aspartate transport, encoded by AVT3 [YKL146W] or AVT4 [YNL101W]. PMID 11274162.
- H+ [vacuole] + L-glutamine [cytoplasm] => H+ [cytoplasm] + L-glutamine [vacuole]. L-glutamine transport, encoded by AVT1 [YJR001W]. PMID 11274162.
- H+ [vacuole] + L-glutamine [vacuole] => H+ [cytoplasm] + L-glutamine [cytoplasm]. L-glutamine transport, encoded by AVT3 [YKL146W] or AVT4 [YNL101W]. PMID 11274162.
- H+ [vacuole] + L-histidine [cytoplasm] => H+ [cytoplasm] + L-histidine [vacuole]. L-histidine transport, vacuolar, encoded by YPQ1 [YOL092W] or VBA2 [YBR293W] or VBA3 [YCL069W] or VBA1 [YMR088C]. PMID 15572352.
- L-histidine [vacuole] <=> L-histidine [cytoplasm]. Probable vacuolar amino acid transporter YPQ3 (PQ-loop repeat-containing protein 3) (Protein RTC2) (Restriction of telomere capping protein 2), encoded by RTC2 [YBR147W] or YPQ2 [YDR352W]. added after new annotation (PR #142)
- L-isoleucine [vacuole] <=> L-isoleucine [cytoplasm]. L-isoleucine transport, encoded by ATG22 [YCL038C]. PMID 17021250.
- H+ [vacuole] + L-isoleucine [cytoplasm] => H+ [cytoplasm] + L-isoleucine [vacuole]. L-isoleucine transport, encoded by AVT1 [YJR001W]. PMID 11274162.
- H+ [vacuole] + L-isoleucine [vacuole] => H+ [cytoplasm] + L-isoleucine [cytoplasm]. L-isoleucine transport, encoded by AVT3 [YKL146W] or AVT4 [YNL101W]. PMID 11274162.
- L-leucine [vacuole] <=> L-leucine [cytoplasm]. L-leucine transport, vacuoluar, encoded by ATG22 [YCL038C]. PMID 17021250.
- H+ [vacuole] + L-leucine [cytoplasm] => H+ [cytoplasm] + L-leucine [vacuole]. L-leucine transport, vacuoluar, encoded by AVT1 [YJR001W]. PMID 11274162.
- H+ [vacuole] + L-leucine [vacuole] => H+ [cytoplasm] + L-leucine [cytoplasm]. L-leucine transport, vacuoluar, encoded by AVT3 [YKL146W] or AVT4 [YNL101W]. PMID 11274162.
- H+ [vacuole] + L-lysine [cytoplasm] => H+ [cytoplasm] + L-lysine [vacuole]. L-lysine transport, encoded by YPQ1 [YOL092W] or VBA2 [YBR293W] or VBA3 [YCL069W] or VBA1 [YMR088C]. PMID 15572352.
- L-lysine [vacuole] <=> L-lysine [cytoplasm]. Probable vacuolar amino acid transporter YPQ3 (PQ-loop repeat-containing protein 3) (Protein RTC2) (Restriction of telomere capping protein 2), encoded by RTC2 [YBR147W] or YPQ2 [YDR352W]. added after new annotation (PR #142)
- L-tyrosine [vacuole] <=> L-tyrosine [cytoplasm]. L-tyrosine transport, encoded by ATG22 [YCL038C]. PMID 17021250.
- H+ [vacuole] + L-tyrosine [cytoplasm] => H+ [cytoplasm] + L-tyrosine [vacuole]. L-tyrosine transport, encoded by VBA2 [YBR293W] or AVT1 [YJR001W]. PMID 15572352.
- H+ [vacuole] + L-tyrosine [vacuole] => H+ [cytoplasm] + L-tyrosine [cytoplasm]. L-tyrosine transport, encoded by AVT3 [YKL146W] or AVT4 [YNL101W]. PMID 11274162.

Genes: YCF1, YBT1, BPT1, YPQ1, VBA2, AVT1, AVT3, AVT4, AVT6, ERS1, VBA3, VBA1, ATG22, TPO1, TPO4, TPO2, TPO3, VVS1, PHO91, RTC2, YPQ2, VHC1, PMC1